Outline of nitrogen (N) regulatory pathways altering plant architecture under conditions of nitrate (NO3–) and ammonium (NH4+) supply
How does nitrogen shape plant architecture?. Le Luo, et al. J Exp Bot. 2020 Jul 25;71(15):4415-4427. PMC7475096, F2

Outline of nitrogen (N) regulatory pathways altering plant architecture under conditions of nitrate (NO3–) and ammonium (NH4+) supply. NO3– influences shoot branching, flowering time, and panicle size. NO3– suppresses the expression of ferredoxin–NADP oxidoreductase 1 (FNR1), which modulates cryptochrome 1 (CRY1) phosphorylation and delays flowering (). The transcription factors SCHLAFMUTZE (SMZ) and SCHNARCHZAPFEN (SNZ) can be activated by NO3– via the gibberellic acid (GA) pathway to suppress flowering (). The flowering time can directly or indirectly alter branching and panicle structure. In addition, N supply rapidly stimulates cytokine (CK) biosynthesis and acropetal transportation (; ). Branching is regulated by the varied distribution of auxin, which is regulated by the expression of members of the PIN-FORMED family of auxin efflux transporters (PINs) via CKs and NO3– (). The biosynthesis of strigolactones (SLs) is suppressed by a sufficient N supply, resulting in the outgrowth of branching (, ; ). Moreover, the expression of indica-type nitrate reductase 2 (NR2; indicated with an asterisk) and the nitrate transporter 1.1B (NRT1.1B) can be induced by NO3– and enhances the absorption of NO3– and the regulation of branching (; ). Expression of the nitrate transporter 2.1 (NRT2.1) gene and putative nitrate–peptide transporter family genes (NPFs) can enhance panicle size and branching (; , ). Amino acids (AAs) influence shoot branching. The putative amino acid permease AAP3 can suppress branching, while AAP5 can alter branching by regulating the CK level (; ). Glutamine synthetase (GS), such as OsGS1.2, and asparagine synthetase (AS) can mediate the synthesis of CKs for the regulation of branching (; , ; ). CRY1-P, phosphorylated CRY1; D14, Dwarf14 (an SL receptor); FT, flowering locus T; NGR5, nitrogen-mediated tiller growth response 5; SPL14, squamosa promoter binding protein-like 14. Arrows represent enhancement of downstream target activity. Lines with a horizontal bar at the end represent suppression of downstream target activity. Dashed lines indicate that the evidence for the regulation is not strong. Phytohormones are highlighted in yellow, transporters in green, enzymes in blue, and transcription factors in orange.

Automatic matches of the figure's words to Homo sapiens gene names (unchecked): GAST, ALDH3A2, ALDH18A1, CRY1
